rosmarinic acid biosynthesis I

17 reactions in ModelSEED biochemistry, ordered through shared intermediates.

1. L-phenylalanine ammonia-lyase (trans-cinnamate-forming) (rxn00495): L-Phenylalanine <=> NH3 + (E)-Cinnamate. EC 4.3.1.24, 4.3.1.25, 4.3.1.5; dG'0 -1.0 +/- 0.2 kcal/mol (openTECR)
2. trans-cinnamate,NADPH:oxygen oxidoreductase (4-hydroxylating) (rxn01611): NADPH + O2 + H+ + (E)-Cinnamate => H2O + NADP + 4-Coumarate. EC 1.14.13.11
3. 4-Coumarate:CoA ligase (AMP-forming) (rxn01182): ATP + CoA + 4-Coumarate <=> PPi + AMP + 4-Coumaroyl-CoA. EC 6.2.1.12; dG'0 -2.8 +/- 0.4 kcal/mol (eQuilibrator)
4. RXN-7626.c (rxn24336): 4-Coumaroyl-CoA + (R)-3-(4-Hydroxyphenyl)lactate <=> CoA + 4-coumaroyl-4'-hydroxyphenyllactate. dG'0 -0.3 +/- 0.6 kcal/mol (eQuilibrator)
5. RXN-7628.c (rxn24337): NADPH + O2 + H+ + 4-coumaroyl-4'-hydroxyphenyllactate => H2O + NADP + caffeoyl-4'-hydroxyphenyllactate
6. RXN-7629.c (rxn24338): NADPH + O2 + H+ + caffeoyl-4'-hydroxyphenyllactate => H2O + NADP + Rosmarinate
7. L-tyrosine:2-oxoglutarate aminotransferase (rxn00527): 2-Oxoglutarate + L-Tyrosine <=> L-Glutamate + p-hydroxyphenylpyruvate. EC 2.6.1.1, 2.6.1.5, 2.6.1.57, 2.6.1.9; dG'0 0.1 +/- 0.0 kcal/mol (openTECR)
8. (R)-3-(4-hydroxyphenyl)lactate:NAD+ 2-oxidoreductase (rxn02393): NADH + H+ + p-hydroxyphenylpyruvate => NAD + (R)-3-(4-Hydroxyphenyl)lactate. EC 1.1.1.110, 1.1.1.222
9. (R)-3-(4-hydroxyphenyl)lactate:NADP+ 2-oxidoreductase (rxn02395): NADPH + H+ + p-hydroxyphenylpyruvate => NADP + (R)-3-(4-Hydroxyphenyl)lactate. EC 1.1.1.222
10. (R)-aromatic lactate dehydrogenase (rxn16869): H+ + p-hydroxyphenylpyruvate + NADH-P-OR-NOP <=> (R)-3-(4-Hydroxyphenyl)lactate + NAD-P-OR-NOP. EC 1.1.1.222, 1.1.1.237
11. RXN-7630.c (rxn24339): NADPH + O2 + H+ + 4-coumaroyl-4'-hydroxyphenyllactate => H2O + NADP + 4-coumaroyl-3',4'-dihydroxyphenyllactate
12. RXN-7631.c (rxn24340): NADPH + O2 + H+ + 4-coumaroyl-3',4'-dihydroxyphenyllactate => H2O + NADP + Rosmarinate
13. unnamed reaction (rxn43075): O2 + Reduced flavin + caffeoyl-4'-hydroxyphenyllactate <=> H2O + H+ + Rosmarinate + Flavin
14. unnamed reaction (rxn43346): O2 + Reduced flavin + 4-coumaroyl-4'-hydroxyphenyllactate <=> H2O + H+ + Flavin + 4-coumaroyl-3',4'-dihydroxyphenyllactate
15. unnamed reaction (rxn45232): O2 + Reduced flavin + 4-coumaroyl-3',4'-dihydroxyphenyllactate <=> H2O + H+ + Rosmarinate + Flavin
16. unnamed reaction (rxn47932): O2 + Reduced flavin + 4-coumaroyl-4'-hydroxyphenyllactate <=> H2O + H+ + Flavin + caffeoyl-4'-hydroxyphenyllactate
17. unnamed reaction (rxn47970): O2 + (E)-Cinnamate + Reduced flavin <=> H2O + H+ + 4-Coumarate + Flavin. EC 1.14.14.91

Classes: Rosmarinate Biosynthesis; Cinnamate Biosynthesis; Phenylpropanoid Derivative Biosynthesis; Secondary Metabolite Biosynthesis

Contained in: superpathway of rosmarinic acid biosynthesis

Contains: 4-hydroxyphenylpyruvate biosynthesis; phenylpropanoid biosynthesis, initial reactions